Curated chemical-gene interactions, Comparative Toxicogenomics Database
Organism: Anolis carolinensis

The compound results in increased activity of protein:
- TRPA1 (PMID 22791718)

Compound: allyl isothiocyanate (MeSH C004471)
